Complex: NMDA receptor complex, GluN1-GluN2C
Organism: Mus musculus
Complex Portal accession: CPX-292
Also called: N-methyl-D-aspartate receptor complex, GluN1-GluN2C; Glutamate NMDA receptor; GRIN1/GRIN2C; NMDA receptor complex, GluN1/2C
Assembly: Heterotetramer

Voltage-gated ion channel of the ionotrophic glutamate receptor (iGluR) family that is characterised by high calcium permeability and very slow deactivation. Activated by simultaneous binding of glycine to GluN1 and L-glutamate to GluN2. Blocked by physiological concentrations of extracellular magnesium which is released by membrane depolarization. Predominantly post-synaptic receptor that mediates mostly the late/slow phase of the majority of the fast excitatory neurotransmission in the mammalian brain where it plays a key role in synaptic plasticity, synaptogenesis, excitotoxicity, memory acquisition and learning. Combinations of different receptor isoforms and their splice variants result in formation of ion channels with distinct spatiotemporal expression patterns and pharmacological and electrophysiological properties. Replacement of one or more subunits with GluN3A (A2AIR5) or GluN3B (Q91ZU9) subunits results in relatively Ca2+-impermeable cation channels that are resistant to Mg2+.

Properties: Obligate heterotetramer formed around a central pore, with distinct domains that are arranged in parallel for all subunits. Topology of the N1/N2 units probably of 1-2-1-2 arrangement but some experiments suggest 1-1-2-2 arrangement. The GluN1 subunits occupy a proximal position, closer to the central axis of the channel pore than that of GluN2/N3 subunits. GluN1 and GluN3 bind allosteric activators glycine or D-serine and GluN2 binds allosteric activators L-glutamate or NMDA at the extracellular ligand-binding domain formed by the N1-N2/N3 heterodimers. NMDA mimicks the action of glutamate, specifically binds to GluN2 subunits and regulates the NMDA-type iGlu receptors only. Polyamines act as allosteric modulators by binding to the extracellular n-terminal domain (NTD). Zn2+ acts as an allosteric inhibitor by binding to the bilobed cleft of the NTD. H+ also acts as an allosteric inhibitor but its binding site remains uncertain. Mg2+ binds the "GluN2 S/L site" of the transmembrane domain.

Gene Ontology: N-methyl-D-aspartate selective glutamate receptor activity (GO:0004972); postsynaptic membrane (GO:0045211); extracellular-glutamate-gated ion channel activity (GO:0005234); voltage-gated cation channel activity (GO:0022843); glycine binding (GO:0016594); glutamate binding (GO:0016595); calcium ion binding (GO:0005509); ionotropic glutamate receptor signaling pathway (GO:0035235); regulation of neuronal synaptic plasticity (GO:0048168); positive regulation of synaptic transmission, glutamatergic (GO:0051968); cation transmembrane transport (GO:0098655); regulation of cation transmembrane transport (GO:1904062); positive regulation of excitatory postsynaptic membrane potential (GO:2000463); N-methyl-D-aspartate selective glutamate receptor complex (GO:0017146); zinc ion binding (GO:0008270); proton binding (GO:1901691); magnesium ion binding (GO:0000287); plasma membrane (GO:0005886)

Components:
Grin1 (Glutamate receptor ionotropic, NMDA 1, UniProt P35438), 2 copies
Grin2c (Glutamate receptor ionotropic, NMDA 2C, UniProt Q01098), 2 copies

Ligands: glycine (CHEBI:15428); L-glutamic acid (L-glutamate, CHEBI:16015); N-methyl-D-aspartic acid (NMDA, CHEBI:31882); D-serine (CHEBI:16523); calcium ion (Ca2+, CHEBI:29108)
Antagonists: magnesium ion (Mg2+, CHEBI:18420); zinc ion (Zn2+, CHEBI:29105); proton (H+, CHEBI:24636)
Evidence: biological system reconstruction evidence based on homology evidence used in manual assertion (ECO:0005610)
References: PMID 22246434, PMID 18184566, PMID 25556790, PMID 19793963, PMID 26282925, PMID 24462099, PMID 24386575